Curated chemical-gene interactions, Comparative Toxicogenomics Database
Organism: Bos taurus

The compound results in decreased activity of protein:
- GRK1, GRK2, GRK5 (PMID 26032411)

Compound: Paroxetine (MeSH D017374)
